Complex: APP(CTF-C99)-NCSTN complex
Species: Homo sapiens
Database: CORUM
Description: Nicastrin binds carboxy-terminal derivatives of amyloid-beta precursor protein (C99 and C83) and modulates the production of the amyloid-beta peptide (Abeta) from these derivatives (PMID: 10993067) APP (CTF-C99) is a carboxy-terminal derivative of APP.
Functions: amyloid-beta binding; amyloid-beta formation
Disease: APP is involved in Alzheimer's disease.
Drugs: Aducanumab reduced brain amyloid-beta plaques in a time- and dose-dependent manner and a slowed decline in cognition in the high-dose treated group. It has been the first drug targeting the AD pathologic hallmark and has effectively reduced the clinical progression of the disease, however, was only effective in the mild or early stages of AD (PMID: 36775284). Lecanemab (Leqembi) did not slow cognitive decline in APOE4 carriers; rather, it enhanced the decline in study participants with 2 APOE4 genes (PMID: 37676096).
Cell line: HEK293 cells
Purification: coimmunoprecipitation; western blot
Reference: PMID 10993067

Subunits (2):
- APP (amyloid beta precursor protein): Amyloid-beta precursor protein
- NCSTN (nicastrin): Nicastrin
